Cdnf mouse PMID:37592005
Organism: Mus musculus
Type: Gene Ontology causal activity model

Activities:
1. activity of Cdnf [direct assay: PMID 37592005]
   is causally upstream of or within developmental process [direct assay: PMID 37592005]

Gene products: Cdnf